The B(a)P-induced apoptotic signaling pathway, which is mediated by APIX
Involvement of Alpha-PAK-Interacting Exchange Factor in the PAK1–c-Jun NH2-Terminal Kinase 1 Activation and Apoptosis Induced by Benzo[a]pyrene. Shigeto Yoshii, et al. Mol Cell Biol. 2001 Oct;21(20):6796-6807. PMC99857, F9

Model for the B(a)P-induced apoptotic signaling pathway, which is mediated by αPIX. B(a)P activates Cdc42/Rac1 via αPIX. Activated Cdc42/Rac1 leads to activation of PAK1, which induces an increase in JNK1 activity destined to undergo an apoptotic response in HeLa cells.

Text mining of the figure suggests these Homo sapiens genes: CDC42, RAC1, PAK1
